EC 2.7.7.34: glucose-1-phosphate guanylyltransferase (BRENDA)
Reaction: GTP + alpha-D-glucose 1-phosphate = diphosphate + GDP-glucose
Class: Transferases > Transferring phosphorus-containing groups > Nucleotidyltransferases
Synonyms: GDP-glucosepyrophosphorylase, GDPG pyrophosphorylase, GDPglucose pyrophosphorylase, glucose 1-phosphate guanylyltransferase, guanosine diphosphate glucose pyrophosphorylase, guanosine diphosphoglucose pyrophosphorylase, guanylyltransferase, glucose 1-phosphate, Man-1-PGTase, mannose-1-phosphate guanylyltransferase, More, multiple sugar-1-P NTase, PH0925, PH0925 protein
BRENDA pathways: d-mannose degradation
KEGG pathways: Amino sugar and nucleotide sugar metabolism; Biosynthesis of secondary metabolites; Fructose and mannose metabolism; Starch and sucrose metabolism
MetaCyc pathways: CMP-legionaminate biosynthesis I; GDP-alpha-D-glucose biosynthesis; GDP-mannose biosynthesis

Danishefsky, I.; Heritier-Watkins, O. Nucleoside diphosphate glucose pyrophosphorylases in mast cell tumors (1967), Biochim. Biophys. Acta, 139, 349-357.
Organisms: Mus musculus
Protein: mast cell tumor, grown in LAF mice
Natural substrates and products: involved in biosynthesis of heparin in mast cell tissue
Substrates and products: GTP + alpha-D-glucose 1-phosphate <=> diphosphate + GDP-glucose; GTP + D-mannose 1-phosphate <=> diphosphate + GDP-mannose (less effective than alpha-D-glucose 1-phosphate); ATP, CTP, TTP, UTP are ineffective
Metals and ions: Mg2+ (absolute requirement, highest activity at 8-10 mM)
Inhibitors (-): D-mannose 1-phosphate (0.07 mM: 18% inhibition in presence of 3.5 mM GDPglucose, 40% inhibition in presence of 0.7 mM GDPglucose, no inhibition in presence of more than 7 mM GDPglucose)
KM: 0.1 mM for GDPglucose (pH 7.4, 30°C); 0.8 mM for diphosphate (pH 7.4, 30°C)
Specific activity: 0.046 µmol/min/mg
Source tissue: no activity in fibrosarcomase and umbilical cord; myocytoma cell
pH optimum: 7.2-7.7
pH range: 6-8.7 (pH 6: 65% of maximal activity, pH 8.7: 60% of maximal activity at pH 8.7)
Storage: -20°C, dried acetone powder, stable for at least two weeks
Purification: mast cell tumor, grown in LAF mice, partial

Kawaguchi, K.; Tanida, S.; Matsuda, K.; Tani, Y.; Ogata, K. Nucleoside diphosphate glucose pyrophopshohydrolase in mast cell tumors (1973), Agric. Biol. Chem., 37, 75-81.
Organisms: Streptomyces fradiae, Streptomyces griseus, Streptomyces lavendulae, Streptomyces olivaceus, Streptomyces purpurascens, Streptomyces rimosus, Streptomyces ruber, Streptomyces scabiei, Streptomyces sp., Streptomyces sp. AKU 2801
Protein: IFO 3439, IFO 3123 [Streptomyces fradiae]; IFO 3122, IFO 3430, IFO 3356 [Streptomyces griseus]; IFO 3145 [Streptomyces lavendulae]; IFO 3409 [Streptomyces olivaceus]; IFO 3389 [Streptomyces purpurascens]; IFO 3441 [Streptomyces rimosus]; IFO 3310 [Streptomyces ruber]; IFO 3111 [Streptomyces scabiei]
Natural substrates and products: involved in microbial metabolism of guanosine sugar nucleotides in Streptomyces sp. [Streptomyces griseus, Streptomyces sp., Streptomyces olivaceus, Streptomyces fradiae, Streptomyces rimosus, Streptomyces ruber, Streptomyces lavendulae, Streptomyces purpurascens, Streptomyces scabiei, Streptomyces sp. AKU 2801]
Substrates and products: GTP + alpha-D-glucose 1-phosphate <=> diphosphate + GDP-glucose [Streptomyces griseus, Streptomyces sp., Streptomyces olivaceus, Streptomyces fradiae, Streptomyces rimosus, Streptomyces ruber, Streptomyces lavendulae, Streptomyces purpurascens, Streptomyces scabiei, Streptomyces sp. AKU 2801]

Akutsu, J.; Zhang, Z.; Morita, R.; Kawarabayasi, Y. Identification and characterization of a thermostable bifunctional enzyme with phosphomannose isomerase and sugar-1-phosphate nucleotidylyltransferase activities from a hyperthermophilic archaeon, Pyrococcus horikoshii OT3 (2015), Extremophiles, 19, 1077-1085.
Organisms: Pyrococcus horikoshii, Pyrococcus horikoshii ATCC 700860
Protein: PH0925 (O58649) [Pyrococcus horikoshii, Pyrococcus horikoshii ATCC 700860]
Natural substrates and products: a bifunctional enzyme with phosphomannose isomerase (PMI), EC 5.3.1.8, and mannose-1-phosphate guanylyltransferase (Man-1-P GTase), EC 2.7.7.13, activities, which can synthesize GDP-mannose when accompanied by a phosphomannomutase/phosphoglucomutase (PMM/PGM) enzyme (PH0923). PH0925 protein is a thermostable enzyme with both PMI and multiple sugar-1-P NTase, cf. EC 2.7.7.37 and EC 2.7.7.34, activities [Pyrococcus horikoshii]
Substrates and products: dGTP + alpha-D-glucosamine 1-phosphate -> diphosphate + dGDP-glucosamine (very low activity) [Pyrococcus horikoshii]; dGTP + alpha-D-glucose 1-phosphate -> diphosphate + dGDP-glucose (very low activity) [Pyrococcus horikoshii]; GTP + alpha-D-glucosamine 1-phosphate -> diphosphate + GDP-glucosamine (best substrate) [Pyrococcus horikoshii]; GTP + alpha-D-glucose 1-phosphate -> diphosphate + GDP-glucose [Pyrococcus horikoshii]; substrate specificity of the sugar-1-P NTase activity of the PH0925 protein, overview. No activity with fructose-1-phosphate, alpha-D-galactose-1-phosphate, and N-acetyl-D-glucosamine-1-phosphate and no activity with ATP, CTP, UTP, dATP, dCTP, and dTTP [Pyrococcus horikoshii]
Metals and ions: Ca2+ (activates) [Pyrococcus horikoshii]; Co2+ (activates) [Pyrococcus horikoshii]; Cu2+ (best activating metal ion) [Pyrococcus horikoshii]; Mg2+ (highly activates sugar-1-P NTase activity with substrate Man-1-P, only slightly activating with substrates Glc-1-P and GlcN-1-P) [Pyrococcus horikoshii]; Mn2+ (activates) [Pyrococcus horikoshii]; the metal cofactor requirements of the multifunctional enzyme differ with the substrates used, overview [Pyrococcus horikoshii]; Ni2+ (activates slightly) [Pyrococcus horikoshii]; Zn2+ (highly activating) [Pyrococcus horikoshii]
Inhibitors (-): EDTA (complete inhibition) [Pyrococcus horikoshii]
Specific activity: 0.2 µmol/min/mg (with dGTP and alpha-D-glucose 1-phosphate, purified His-tagged recombinant enzyme, pH 7.6, 85°C) [Pyrococcus horikoshii]; 0.5 µmol/min/mg (with dGTP and alpha-D-glucosamine 1-phosphate, purified His-tagged recombinant enzyme, pH 7.6, 85°C) [Pyrococcus horikoshii]; 5.2 µmol/min/mg (with GTP and alpha-D-glucose 1-phosphate, purified His-tagged recombinant enzyme, pH 7.6, 85°C) [Pyrococcus horikoshii]; 7.3 µmol/min/mg (with GTP and alpha-D-glucosamine 1-phosphate, purified His-tagged recombinant enzyme, pH 7.6, 85°C) [Pyrococcus horikoshii]
Function: evolution (the enzyme belongs to the mannose-6-phosphate isomerase type 2 family) [Pyrococcus horikoshii]; the sugar-1-phosphate nucleotidylyltransferase activity is located in the region from the N-terminus to the 345th residue, the Man-1-P GTase activity is located in the C-terminal 114 residue region of the PH0925 protein, the phosphomannose isomerase requires the the C-terminal 14 residues [Pyrococcus horikoshii]
Variants: construction of several truncated mutants of the PH0925 protein, that show altered kinetics compared to the wild-type enzyme, overview [Pyrococcus horikoshii]
pH optimum: 7.6 (assay at) [Pyrococcus horikoshii]
Temperature optimum: 95 °C [Pyrococcus horikoshii]
Cloning: gene PH0925, recombinant expression of His-tagged enzyme PH0925 in Escherichia coli strain BL21-Codon Plus(DE3)-RIL [Pyrococcus horikoshii]
Purification: recombinant His-tagged PH0925 protein from Escherichia coli strain BL21-Codon Plus(DE3)-RIL by nickel affinity chromatography [Pyrococcus horikoshii]
Names used: Man-1-PGTase [Pyrococcus horikoshii]; mannose-1-phosphate guanylyltransferase [Pyrococcus horikoshii]; cf. EC 2.7.7.37 and EC 2.7.7.13 [Pyrococcus horikoshii]; multiple sugar-1-P NTase [Pyrococcus horikoshii]; PH0925 [Pyrococcus horikoshii]; PH0925 protein [Pyrococcus horikoshii]